phosphoribosyltransferase domain-containing protein 1
KEGG ortholog K24196
Symbol: PRTFDC1

Genes in model organisms
- Homo sapiens (human): PRTFDC1
